Tetrachlorodibenzodioxin
Sus scrofa, Comparative Toxicogenomics Database, MeSH D013749

Tetrachlorodibenzodioxin results in decreased expression of mRNA:
- AHR, ESR1 (PMID 16431846)
- CTSB, SLC5A5 (PMID 16291828)

Tetrachlorodibenzodioxin results in increased expression of protein:
- AHR (PMID 16552988)
- CYP1A1 (PMID 16291828)

Tetrachlorodibenzodioxin results in increased expression of mRNA:
- CCL2 (PMID 19265715)
- CYP1A1 (PMID 16291828)

Tetrachlorodibenzodioxin affects the localization of protein:
- AHR (PMID 16431846)

Tetrachlorodibenzodioxin results in decreased expression of protein:
- ESR1 (PMID 16431846)

Effects on cell and tissue processes:
- Tetrachlorodibenzodioxin results in decreased aerobic electron transport chain, in Lung, Mitochondria (PMID 20158383)
- Tetrachlorodibenzodioxin results in decreased positive regulation of mitochondrial depolarization, in Lung, Mitochondria (PMID 20158383)
- Tetrachlorodibenzodioxin results in decreased positive regulation of mitochondrial membrane potential, in Lung, Mitochondria (PMID 20158383)
